Pathway figure: Map showed the chemokine signaling pathway genes
Paper: Long noncoding RNA NONRATT007487.2 drives cancer-induced bone pain progression through direct interaction with CXCL1. Hui Jiang, et al. Korean J Pain. 2025 Oct 1;38(4). PMC12485470, F4
Candidate Homo sapiens genes, from OCR of the figure and alias matching: JAK3, JAK2, GRB2, SRC, BAD, DOCK2, ELMO1, TIAM1, PAK1, ITK, CDC42, RHOA, CRK, RASGRP2

Caption: The map showed the chemokine signaling pathway genes. Most of the related genes were down-regulated of sh-lncRNA NONRATT007487.2 CIBP rats (n = 3). Red indicates up-regulated genes, while yellow indicates down-regulated genes. lncRNA: long noncoding RNA, CIBP: cancer-induced bone pain, JAK2/3: Janus kinase 2/3, PKA: protein kinase A, cAMP: cyclic adenosine monophosphate, AC: adenylate cyclase, GRB2: growth factor receptor-bound protein 2, Ras: rat sarcoma viral oncogene homolog, Raf: rapidly accelerated fibrosarcoma, MEK1: mitogen-activated protein kinase kinase 1, ERK1/2: extracellular signal-regulated kinase 1/2, FOXO: forkhead box O, BAD: Bcl-2 associated death promoter, GSK3: glycogen synthase kinase 3, PKC: protein kinase C, PI3K: phosphoinositide 3-kinase, Src: Src proto-oncogene, P-Rex1: phosphatidylinositol-3,4,5-trisphosphate-dependent Rac exchange factor 1, Rac: Ras-related C3 botulinum toxin substrate, PAK1: p21-activated kinase 1, WASP: Wiskott–Aldrich syndrome protein, Vav: vav proto-oncogene, ROCK: Rho-associated coiled-coil containing protein kinase, GRK: G protein-coupled receptor kinase, FAK: focal adhesion kinase, PLC: phospholipase C. Reused from the article of Bakhashab et al. (Exp Mol Pathol 2023; 132-133: 104867) [22]. The original figure was from KEGG (Kyoto Encyclopedia of Genes and Genomes) database map 04062 (https://www.kegg.jp/entry/map04062)
